Pathway: IMP biosynthesis via de novo pathway
Organism: Bifidobacterium adolescentis (strain ATCC 15703 / DSM 20083 / NCTC 11814 / E194a)

Class: Purine metabolism

Sub-pathway: 5-amino-1-(5-phospho-D-ribosyl)imidazole-4-carboxamide from 5-amino-1-(5-phospho-D-ribosyl)imidazole-4-carboxylate
Step 1 of 2: Phosphoribosylaminoimidazole-succinocarboxamide synthase, gene purC (BAD_0524), UniProt A1A0S2, EC 6.3.2.6
  5-amino-1-(5-phospho-D-ribosyl)imidazole-4-carboxylate + L-aspartate + ATP = (2S)-2-[5-amino-1-(5-phospho-beta-D-ribosyl)imidazole-4-carboxamido]succinate + ADP + phosphate + 2 H(+) [RHEA:22628]
  Evidence for the pathway: by sequence model

Sub-pathway: N(2)-formyl-N(1)-(5-phospho-D-ribosyl)glycinamide from N(1)-(5-phospho-D-ribosyl)glycinamide (formate route)
Step 1 of 1: Formate-dependent phosphoribosylglycinamide formyltransferase, gene purT (BAD_0525), UniProt A1A0S3, EC 6.3.1.21
  N(1)-(5-phospho-beta-D-ribosyl)glycinamide + formate + ATP => N(2)-formyl-N(1)-(5-phospho-beta-D-ribosyl)glycinamide + ADP + phosphate + H(+) [RHEA:24829]
  Function: Involved in the de novo purine biosynthesis. Catalyzes the transfer of formate to 5-phospho-ribosyl-glycinamide (GAR), producing 5-phospho-ribosyl-N-formylglycinamide (FGAR). Formate is provided by PurU via hydrolysis of 10-formyl-tetrahydrofolate.
  Evidence for the pathway: by sequence model

Sub-pathway: 5-amino-1-(5-phospho-D-ribosyl)imidazole from N(2)-formyl-N(1)-(5-phospho-D-ribosyl)glycinamide
Step 2 of 2: Phosphoribosylformylglycinamidine cyclo-ligase, gene purM (BAD_0520), UniProt A1A0R8, EC 6.3.3.1
  2-formamido-N(1)-(5-O-phospho-beta-D-ribosyl)acetamidine + ATP = 5-amino-1-(5-phospho-beta-D-ribosyl)imidazole + ADP + phosphate + H(+) [RHEA:23032]
  Location: Cytoplasm
  Evidence for the pathway: by sequence model
